Pla2g4d, phospholipase A2, group IVD (Mus musculus)

Lipid-related gene in the LIPID MAPS Proteome Database (LMP001861). Gene ID 78390. UniProt Q50L43.

Synonyms: 2610311B01Rik; Pla2delta; cPLA2delta
Alternate names: cytosolic phospholipase A2 delta; cPLA2-delta
Map Location: 2 E5 2
EC Number: 3.1.1.4
Catalytic Activity: Phosphatidylcholine + H(2)O = 1- acylglycerophosphocholine + a carboxylate.
Enzyme Regulation: Stimulated by cytosolic Ca(2+). {ECO:0000269 PubMed:15866882}.
Function: Calcium-dependent phospholipase A2 that selectively hydrolyzes glycerophospholipids in the sn-2 position. Not arachidonic acid-specific but has linoleic acid-specific activity. May play a role in inflammation in psoriatic lesions. {ECO:0000269 PubMed:15866882}.
Similarity: Contains 1 C2 domain. {ECO:0000255 PROSITE- ProRule:PRU00041}.
Similarity: Contains 1 PLA2c domain. {ECO:0000255 PROSITE- ProRule:PRU00555}.
Subcellular Location: Cytoplasm, cytosol {ECO:0000269 PubMed:15866882}. Cytoplasmic vesicle membrane {ECO:0000305}; Peripheral membrane protein {ECO:0000305}; Cytoplasmic side {ECO:0000305}. Note=Translocates to membrane vesicles in a calcium-dependent fashion. Translocates to perinuclear regions upon ionomycin stimulation.
Tissue Specificity: Weakly or not expressed in most tissues. Detected in placenta of 17.5 dpc embryos. {ECO:0000269 PubMed:15866882}.
KEGG pathways: Inflammatory mediator regulation of TRP channels; Oxytocin signaling pathway; Platelet activation; Ras signaling pathway
GO function: metal ion binding (IEA); phospholipase A2 activity (IDA)
GO process: phospholipid catabolic process (IEA)
GO component: cytoplasm (IDA); cytoplasmic vesicle (IEA); membrane (IEA)
Domains: Acyl transferase/acyl hydrolase/lysophospholipase; C2 domain; Lysophospholipase, catalytic domain